MNXR169133: reaction in the MetaNetX namespace

Reaction: D-galactose + ganglioside GM2 (d18:1(4E)/18:0) = ganglioside GM1 (d18:1(4E)/18:0) + H2O
Mass and charge balanced.

The same reaction in each source database:
- Rhea 48044: ganglioside GM1 (d18:1(4E)/18:0) + H2O = ganglioside GM2 (d18:1(4E)/18:0) + D-galactose
